Curated chemical-gene interactions, Comparative Toxicogenomics Database
Organism: Danio rerio

Interactions in context:
- the compound binds to and results in increased activity of ESR2B protein (PMID 33049310)
- the compound binds to and results in increased activity of PPARG protein (PMID 33049310)

Compound: dithiopyr (MeSH C071869)
